MNXR202916: reaction in the MetaNetX namespace

Reaction: NADH + a medium-chain 3-oxoacyl-CoA = a medium-chain (3R)-hydroxyacyl-CoA + NAD(+)
Not balanced or not checked.
Compounds:
- NADH (MNXM10; chebi:57945), C21H27N7O14P2, charge -2, SMILES NC(=O)C1=CN([C@@H]2O[C@H](COP(=O)([O-])OP(=O)([O-])OC[C@H]3O[C@@H](N4C=NC5=C4N=CN=C5N)[C@H](O)[C@@H]3O)[C@@H](O)[C@H]2O)C=CC1
- a medium-chain 3-oxoacyl-CoA (MNXM1561343; chebi:229604), C24H33N7O18P3S*, charge -4, SMILES [*]C(=O)CC(=O)SCCNC(=O)CCNC(=O)[C@H](O)C(C)(C)COP(=O)([O-])OP(=O)([O-])OC[C@H]1O[C@@H](N2C=NC3=C2N=CN=C3N)[C@H](O)[C@@H]1OP(=O)([O-])[O-]
- a medium-chain (3R)-hydroxyacyl-CoA (MNXM1561342; chebi:229603), C24H35N7O18P3S*, charge -4, SMILES [*][C@@H](O)CC(=O)SCCNC(=O)CCNC(=O)[C@H](O)C(C)(C)COP(=O)([O-])OP(=O)([O-])OC[C@H]1O[C@@H](N2C=NC3=C2N=CN=C3N)[C@H](O)[C@@H]1OP(=O)([O-])[O-]
- NAD(+) (MNXM8; chebi:57540), C21H26N7O14P2, charge -1, SMILES NC(=O)C1=CC=C[N+]([C@@H]2O[C@H](COP(=O)([O-])OP(=O)([O-])OC[C@H]3O[C@@H](N4C=NC5=C4N=CN=C5N)[C@H](O)[C@@H]3O)[C@@H](O)[C@H]2O)=C1

The same reaction in each source database:
- Rhea 78875: a medium-chain (3R)-hydroxyacyl-CoA + NAD(+) = a medium-chain 3-oxoacyl-CoA + NADH + H(+)
